Investigational cancer drugs targeting cell metabolism in clinical development
Investigational cancer drugs targeting cell metabolism in clinical development. Douglas W Sborov, et al. Expert Opin Investig Drugs. ;24(1):79-94. PMC4434605, Figure 2

Multiple agents have shown the propensity to inhibit various steps of the glycolytic pathway. Silybin is an inhibitor of GLUT transporter proteins, londamine inhibits hexokinase, 2-deoxyglucose acts as a competitive inhibitor of glucose metabolism, AZD3965 is a MCT1 inhibitor, TLN-232 inhibits the PKM2 dimer, CPI-613 is a small molecular inhibitor of PDH and α-ketoglutarate dehydrogenase, and dichloroacetate (DCA) inhibits PDK.CoA: Coenzyme A; G6P: Glucose-6-phosphate; HK: Hexokinase; MCT: Monocarboxylate transporter; PDH: Pyruvate dehydrogenase complex; PDK: Pyruvate dehydrogenase kinase; PFK1: Phosphofructokinase 1; PKM: Pyrvate kinase isoenzyme; TCA: Tricarboxylic acid cycle.
